3-oxo-(8Z,11Z,14Z,17Z)-eicosatetraenoyl-CoA + CoA = (6Z,9Z,12Z,15Z)-octadecatetraenoyl-CoA + acetyl-CoA
Rhea reaction RHEA:84835

Left side:
- 3-oxo-(8Z,11Z,14Z,17Z)-eicosatetraenoyl-CoA [(8Z,11Z,14Z,17Z)-3-oxoicosatetraenoyl-CoA(4−)]: CHEBI:71491; formula C41H60N7O18P3S, charge -4; SMILES CC/C=C\C/C=C\C/C=C\C/C=C\CCCCC(=O)CC(=O)SCCNC(=O)CCNC(=O)[C@H](O)C(C)(C)COP(=O)([O-])OP(=O)([O-])OC[C@H]1O[C@@H](n2cnc3c(N)ncnc32)[C@H](O)[C@@H]1OP(=O)([O-])[O-]
- CoA [coenzyme A(4−)]: CHEBI:57287; formula C21H32N7O16P3S, charge -4; SMILES CC(C)(COP(=O)([O-])OP(=O)([O-])OC[C@H]1O[C@@H](n2cnc3c(N)ncnc32)[C@H](O)[C@@H]1OP(=O)([O-])[O-])[C@@H](O)C(=O)NCCC(=O)NCCS
Right side:
- (6Z,9Z,12Z,15Z)-octadecatetraenoyl-CoA [(6Z,9Z,12Z,15Z)-octadecatetraenoyl-CoA(4−)]: CHEBI:71489; formula C39H58N7O17P3S, charge -4; SMILES CC/C=C\C/C=C\C/C=C\C/C=C\CCCCC(=O)SCCNC(=O)CCNC(=O)[C@H](O)C(C)(C)COP(=O)([O-])OP(=O)([O-])OC[C@H]1O[C@@H](n2cnc3c(N)ncnc32)[C@H](O)[C@@H]1OP(=O)([O-])[O-]
- acetyl-CoA [acetyl-CoA(4−)]: CHEBI:57288; formula C23H34N7O17P3S, charge -4; SMILES CC(=O)SCCNC(=O)CCNC(=O)[C@H](O)C(C)(C)COP(=O)([O-])OP(=O)([O-])OC[C@H]1O[C@@H](n2cnc3c(N)ncnc32)[C@H](O)[C@@H]1OP(=O)([O-])[O-]
Reaction SMILES (left to right): CC/C=C\C/C=C\C/C=C\C/C=C\CCCCC(=O)CC(=O)SCCNC(=O)CCNC(=O)[C@H](O)C(C)(C)COP(=O)([O-])OP(=O)([O-])OC[C@H]1O[C@@H](N2C=NC3=C2N=CN=C3N)[C@H](O)[C@@H]1OP(=O)([O-])[O-].CC(C)(COP(=O)([O-])OP(=O)([O-])OC[C@H]1O[C@@H](N2C=NC3=C2N=CN=C3N)[C@H](O)[C@@H]1OP(=O)([O-])[O-])[C@@H](O)C(=O)NCCC(=O)NCCS>>CC/C=C\C/C=C\C/C=C\C/C=C\CCCCC(=O)SCCNC(=O)CCNC(=O)[C@H](O)C(C)(C)COP(=O)([O-])OP(=O)([O-])OC[C@H]1O[C@@H](N2C=NC3=C2N=CN=C3N)[C@H](O)[C@@H]1OP(=O)([O-])[O-].CC(=O)SCCNC(=O)CCNC(=O)[C@H](O)C(C)(C)COP(=O)([O-])OP(=O)([O-])OC[C@H]1O[C@@H](N2C=NC3=C2N=CN=C3N)[C@H](O)[C@@H]1OP(=O)([O-])[O-]
Status: preliminary, chemically balanced.
Comment: Inferred from experimental evidence in parent RHEA:78899.
Specific form of: a long-chain fatty acyl-CoA + acetyl-CoA = a long-chain 3-oxo-fatty acyl-CoA + CoA (RHEA:78899)

Enzymes curated in Swiss-Prot (5 proteins, 3 organisms):
- Homo sapiens (Human): ACAA1, 3-ketoacyl-CoA thiolase, peroxisomal (P09110; physiological direction left-to-right; curator inference; PMID:2882519)
- Mus musculus (Mouse): Acaa1b, 3-ketoacyl-CoA thiolase B, peroxisomal (Q8VCH0; physiological direction left-to-right; by similarity); Acaa1a, 3-ketoacyl-CoA thiolase A, peroxisomal (Q921H8; physiological direction left-to-right; by similarity)
- Rattus norvegicus (Rat): Acaa1b, 3-ketoacyl-CoA thiolase B, peroxisomal (P07871; physiological direction left-to-right; by similarity); Acaa1a, 3-ketoacyl-CoA thiolase A, peroxisomal (P21775; physiological direction left-to-right; by similarity)

Literature: PMID:35951481
